rhizathalene A synthase
EC 4.2.3.195
Class: Lyases > Carbon-oxygen lyases > Acting on phosphates
Systematic name: geranygeranyl-diphosphate diphosphate-lyase (rhizathalene A-forming)
Also called: TPS08 (gene name)

Reaction:
geranylgeranyl diphosphate = rhizathalene A + diphosphate

Reactions in KEGG:
Geranylgeranyl diphosphate <=> Rhizathalene A + Diphosphate (R11920)

Substrates:
geranylgeranyl diphosphate

Products:
rhizathalene A; diphosphate

Comment:
The enzyme was identified in the roots of the plant Arabidopsis thaliana (thale cress). The product is a semivolatile diterpene that acts as a local antifeedant in belowground direct defense against root-feeding insects.

Orthologs:
rhizathalene A synthase (TPS08, K22467): Arabidopsis AT4G20210

History:
EC 4.2.3.195 created 2017

References:
Vaughan MM et al. Formation of the unusual semivolatile diterpene rhizathalene by the Arabidopsis class I terpene synthase TPS08 in the root stele is involved in defense against belowground herbivory. Plant Cell 25:1108-25 (2013) PMID:23512856
